Organism: Frankia casuarinae (strain DSM 45818 / CECT 9043 / HFP020203 / CcI3)

Sub-pathway: heme O from protoheme
Step 1 of 1: Protoheme IX farnesyltransferase, gene ctaB (Francci3_1649), UniProt Q2JCG7, EC 2.5.1.141
  heme b + (2E,6E)-farnesyl diphosphate + H2O = Fe(II)-heme o + diphosphate [RHEA:28070]
  Location: Cell membrane; Multi-pass membrane protein
  Evidence for the pathway: by sequence model

Pathway: heme O biosynthesis (porphyrin-containing compound metabolism) in Frankia casuarinae (strain DSM 45818 / CECT 9043 / HFP020203 / CcI3).
